Gluconeogenesis in Desulfitobacterium hafniense (strain DSM 10664 / DCB-2)

Class: Carbohydrate biosynthesis

Member: Glucose-6-phosphate isomerase, gene pgi (Dhaf_3194), UniProt B8G1G1, EC 5.3.1.9
  alpha-D-glucose 6-phosphate = beta-D-fructose 6-phosphate [RHEA:11816]
  Location: Cytoplasm
  Function: Catalyzes the reversible isomerization of glucose-6-phosphate to fructose-6-phosphate.
  Evidence for the pathway: by sequence model
